Glycine, serine and threonine metabolism in Lactococcus cremoris subsp. cremoris NZ9000
Subsystem of Koduru2022 - Lactococcus lactis subsp. cremoris NZ9000 (BioModels MODEL2210190009), a genome-scale metabolic model of Lactococcus cremoris subsp. cremoris NZ9000. It holds 13 reactions and 16 genes.

1. homoserine kinase (HSK), EC 2.7.1.39
   ATP + L_Homoserine -> ADP + H + O Phospho L homoserine  (cytoplasm)
   Genes: COBRAProtein324 [LLNZ_RS06750]

2. threonine synthase (THRS), EC 4.2.3.1
   H2O + O Phospho L homoserine -> Phosphate + L_Threonine  (cytoplasm)
   Genes: COBRAProtein534 [LLNZ_RS11950]

3. threonine aldolase (THRA), EC 4.1.2.5
   L_Threonine <-> Acetaldehyde + Glycine  (cytoplasm)
   Genes: COBRAProtein259 [LLNZ_RS02940]

4. L threonine deaminase (THRD_L), EC 4.3.1.19
   L_Threonine -> 2_Oxobutanoate + Ammonium  (cytoplasm)
   Genes: COBRAProtein24 [LLNZ_RS06485] or COBRAProtein4 [LLNZ_RS06490] or COBRAProtein23 [LLNZ_RS06475]

5. L-threonine dehydrogenase (THRD), EC 1.1.1.103
   NAD+ + L_Threonine -> L-2-Amino-3-oxobutanoate + 2 H + Nicotinamide adenine dinucleotide reduced  (cytoplasm)
   Genes: COBRAProtein118 [LLNZ_RS08260]

6. phosphoglycerate dehydrogenase (PGCD), EC 1.1.1.95
   3 Phospho D glycerate + NAD+ -> 3_Phosphohydroxypyruvate + H + Nicotinamide adenine dinucleotide reduced  (cytoplasm)
   Genes: COBRAProtein422 [LLNZ_RS02955] or COBRAProtein423 [LLNZ_RS11225]

7. phosphoserine transaminase (PSERT), EC 2.6.1.52
   3_Phosphohydroxypyruvate + L_Glutamate -> 2_Oxoglutarate + O Phospho L serine  (cytoplasm)
   Genes: COBRAProtein404 [LLNZ_RS02950]

8. phosphoserine phosphatase L serine (PSP_L), EC 3.1.3.3
   H2O + O Phospho L serine -> Phosphate + L_Serine  (cytoplasm)
   Genes: COBRAProtein482 [LLNZ_RS02960]

9. L serine deaminase (SERD_L), EC 4.3.1.17
   L_Serine -> Ammonium + Pyruvate  (cytoplasm)
   Genes: COBRAProtein516 [LLNZ_RS08685] and COBRAProtein517 [LLNZ_RS08690]

10. 2-aminoethylphosphonate-pyruvate transaminase (AEPPT), EC 2.6.1.37
   2 Aminoethyl phosphonate + Pyruvate -> L_Alanine + Phosphonoacetaldehyde  (cytoplasm)
   Genes: COBRAProtein618 [LLNZ_RS02380]

11. threonine synthase (4HTHRS), EC 4.2.3.1
   H2O + O Phospho 4 hydroxy L threonine -> 4-Hydroxy-L-threonine + Phosphate  (cytoplasm)
   Genes: COBRAProtein534 [LLNZ_RS11950]

12. S aminomethyldihydrolipoylprotein 6S tetrahydrofolate aminomethyltransferase ammonia forming (AMDHAT), EC 2.1.2.10
   S aminomethyldihydrolipoamide + 5 6 7 8 Tetrahydrofolate -> Lipoamide + 5 10 Methylenetetrahydrofolate + Ammonia  (cytoplasm)
   Genes: COBRAProtein254 [LLNZ_RS05040]

13. L-homeserine ammonia-lyase (CYSTGS), EC 4.4.1.1
   L_Homoserine -> 2_Oxobutanoate + Ammonium  (cytoplasm)
   Genes: COBRAProtein152 [LLNZ_RS08895]

Genes: COBRAProtein324, COBRAProtein422, COBRAProtein423, COBRAProtein404, COBRAProtein482, COBRAProtein516, COBRAProtein517, COBRAProtein259, COBRAProtein24, COBRAProtein4, COBRAProtein23, COBRAProtein534, COBRAProtein618, COBRAProtein254, COBRAProtein152, COBRAProtein118